L-histidine biosynthesis in Acidovorax ebreus (strain TPSY) (Diaphorobacter sp. (strain TPSY))

Class: Amino-acid biosynthesis

Sub-pathway: L-histidine from 5-phospho-alpha-D-ribose 1-diphosphate
Step 1 of 9: ATP phosphoribosyltransferase, gene hisG (Dtpsy_0726), UniProt B9MDV1, EC 2.4.2.17
  1-(5-phospho-beta-D-ribosyl)-ATP + diphosphate = 5-phospho-alpha-D-ribose 1-diphosphate + ATP [RHEA:18473]
  Location: Cytoplasm
  Evidence for the pathway: by sequence model
Step 1 of 9: ATP phosphoribosyltransferase regulatory subunit, gene hisZ (Dtpsy_1100), UniProt B9MFY6
  Location: Cytoplasm
  Function: Required for the first step of histidine biosynthesis. May allow the feedback regulation of ATP phosphoribosyltransferase activity by histidine.
  Evidence for the pathway: by sequence model
Step 3 of 9: Phosphoribosyl-AMP cyclohydrolase, gene hisI (Dtpsy_0739), UniProt B9MDW4, EC 3.5.4.19
  1-(5-phospho-beta-D-ribosyl)-5'-AMP + H2O = 1-(5-phospho-beta-D-ribosyl)-5-[(5-phospho-beta-D-ribosylamino)methylideneamino]imidazole-4-carboxamide [RHEA:20049]
  Cofactors: Mg(2+), Zn(2+)
  Location: Cytoplasm
  Function: Catalyzes the hydrolysis of the adenine ring of phosphoribosyl-AMP.
  Evidence for the pathway: by sequence model
Step 4 of 9: 1-(5-phosphoribosyl)-5-[(5-phosphoribosylamino)methylideneamino] imidazole-4-carboxamide isomerase, gene hisA (Dtpsy_0732), UniProt B9MDV7, EC 5.3.1.16
  1-(5-phospho-beta-D-ribosyl)-5-[(5-phospho-beta-D-ribosylamino)methylideneamino]imidazole-4-carboxamide = 5-[(5-phospho-1-deoxy-D-ribulos-1-ylimino)methylamino]-1-(5-phospho-beta-D-ribosyl)imidazole-4-carboxamide [RHEA:15469]
  Location: Cytoplasm
  Evidence for the pathway: by sequence model
Step 5 of 9: Imidazole glycerol phosphate synthase subunit HisF, gene hisF (Dtpsy_0738), UniProt B9MDW3, EC 4.3.2.10
  5-[(5-phospho-1-deoxy-D-ribulos-1-ylimino)methylamino]-1-(5-phospho-beta-D-ribosyl)imidazole-4-carboxamide + L-glutamine = D-erythro-1-(imidazol-4-yl)glycerol 3-phosphate + 5-amino-1-(5-phospho-beta-D-ribosyl)imidazole-4-carboxamide + L-glutamate + H(+) [RHEA:24793]
  Location: Cytoplasm
  Function: IGPS catalyzes the conversion of PRFAR and glutamine to IGP, AICAR and glutamate. The HisF subunit catalyzes the cyclization activity that produces IGP and AICAR from PRFAR using the ammonia provided by the HisH subunit.
  Evidence for the pathway: by sequence model
Step 6 of 9: Imidazoleglycerol-phosphate dehydratase, gene hisB (Dtpsy_0730), UniProt B9MDV5, EC 4.2.1.19
  D-erythro-1-(imidazol-4-yl)glycerol 3-phosphate = 3-(imidazol-4-yl)-2-oxopropyl phosphate + H2O [RHEA:11040]
  Location: Cytoplasm
  Evidence for the pathway: by sequence model
Step 7 of 9: Histidinol-phosphate aminotransferase, gene hisC (Dtpsy_0729), UniProt B9MDV4, EC 2.6.1.9
  L-histidinol phosphate + 2-oxoglutarate = 3-(imidazol-4-yl)-2-oxopropyl phosphate + L-glutamate [RHEA:23744]
  Cofactors: pyridoxal 5'-phosphate
  Evidence for the pathway: by sequence model
